Receptor: RYR1
Organism: Homo sapiens
Protein name: Ryanodine receptor 1

Ligands in cell-cell communication lists:
Adenosine triphosphate: listed by MEBOCOST, MetaLinksDB; metabolite receptor; metabolite activation
Calcium: listed by MEBOCOST, MetaLinksDB; metabolite receptor; metabolite activation; score 932; score 935
GSTO1 (Glutathione S-transferase omega-1): listed by CellTalkDB, LIANA consensus; PMID 11035031
S100A1 (Protein S100-A1): listed by CellTalkDB, LIANA consensus; PMID 18650434
APOA1 (Apolipoprotein A-I): listed by NicheNet v1; predicted
Chloride ion: listed by MetaLinksDB; metabolite activation; score 754
Halothane: listed by MetaLinksDB; metabolite activation; score 977
PTN (Pleiotrophin): listed by NicheNet v1; predicted
TTR (Transthyretin): listed by Qiao 2014